Oxylipin biosynthesis in Brassica rapa subsp. pekinensis (Chinese cabbage) (Brassica pekinensis)

Class: Lipid metabolism

Member: Jasmonate O-methyltransferase, gene JMT, UniProt Q9SBK6, EC 2.1.1.141
  jasmonate + S-adenosyl-L-methionine = methyl (-)-jasmonate + S-adenosyl-L-homocysteine [RHEA:13349]
  Cofactors: Mg(2+)
  Location: Cytoplasm. Nucleus
  Evidence for the pathway: by similarity
